iUMNK88_1353: Lipopolysaccharide Biosynthesis,  Recycling
Organism: Escherichia coli UMNK88
6 reactions and 3 genes.

1. LPS heptose kinase II  LPS core synthesis
   ATP + Heptosyl-phospho-heptosyl-heptosyl-kdo2-lipidA → ADP + H+ + R1 inner core oligosaccharide lipid A E coli  (cytosol)
   Genes: UMNK88_4411

2. Galactosyltransferase I  LPS R1 core synthesis
   R1 glucosyl glucosyl glucosyl inner core oligosaccharide lipid A + UDPgalactose → R1 galactosyl glucosyl glucosyl glucosyl inner core oligosaccharide lipid A + H+ + UDP  (cytosol)
   Genes: UMNK88_4412

3. Galactosyltransferase II  LPS R1 core synthesis
   R1 galactosyl glucosyl glucosyl glucosyl inner core oligosaccharide lipid A + UDPgalactose → Core oligosaccharide lipid A + H+ + UDP  (cytosol)
   Genes: UMNK88_4410

4. Galactosyltransferase I  LPS R1 core synthesis
   R1 glucosyl glucosyl glucosyl inner core oligosaccharide lipid A with laurate + UDPgalactose → R1 galactosyl glucosyl glucosyl glucosyl inner core oligosaccharide lipid A with laurate + H+ + UDP  (cytosol)
   Genes: UMNK88_4412

5. Galactosyltransferase II  LPS R1 core synthesis
   R1 galactosyl glucosyl glucosyl glucosyl inner core oligosaccharide lipid A with laurate + UDPgalactose → Core oligosaccharide lipid A with laurate + H+ + UDP  (cytosol)
   Genes: UMNK88_4410

6. LPS heptose kinase II  LPS core synthesis
   ATP + Heptosyl phospho heptosyl heptosyl kdo2 lipidA with laurate → ADP + H+ + R1 inner core oligosaccharide lipid A E coli with laurate  (cytosol)
   Genes: UMNK88_4411

Genes: UMNK88_4411, UMNK88_4410, UMNK88_4412